MNXR138338: Fatty acid omega-hydroxylase (14:0)

Reaction: 14-hydroxytetradecanoate (MNXM12527) + oxidized cytochrome P450 (MNXM66023) + H2O (WATER) = reduced cytochrome P450 (MNXM12867) + tetradecanoate (MNXM314) + O2 (MNXM735438)
Not balanced or not checked.
Compounds:
- 14-hydroxytetradecanoate (MNXM12527; chebi:77033), C14H27O3, charge -1, SMILES O=C([O-])CCCCCCCCCCCCCO
- oxidized cytochrome P450 (MNXM66023; chebi:4057)
- H2O (WATER; mnx:WATER), H2O, charge 0, SMILES [H]O[H]
- reduced cytochrome P450 (MNXM12867; chebi:4058)
- tetradecanoate (MNXM314; chebi:30807), C14H27O2, charge -1, SMILES CCCCCCCCCCCCCC(=O)[O-]
- O2 (MNXM735438; chebi:15379), O2, charge 0, SMILES O=O

The same reaction in each source database:
- BiGG FAH140 (Fatty acid omega-hydroxylase (14:0)): Oxidized flavoprotein (cytochrome P-450) + H2O H2O + Omega hydroxy tetradecanoate (n-C14:0) = Reduced flavoprotein (cytochrome P-450) + O2 O2 + Tetradecanoate (n-C14:0)
